conserved hypothetical protein (PA2594)

Organism: Pseudomonas aeruginosa PAO1
Location: Unknown
General function: sulfur compound metabolic process, transport
Specific function: transporter activity

Gene Ontology
Component: membrane
Function: transporter activity
Process: sulfur compound metabolic process; transport